A pathway curated in 1 organisms.

Members:
- Phosphonoacetaldehyde dehydrogenase (EC 1.2.1.-), 1 protein: phosphonoacetaldehyde + NAD(+) + H2O = phosphonoacetate + NADH + 2 H(+)

Pathway: Phosphorus metabolism.
